ModelSEED biochemistry: EC 3.1.3 (part 1 of 5)

490 reactions.

H2O + NADP => NAD + Phosphate
  NADP+ 2'-phosphohydrolase, rxn00088; EC 3.1.3.-, 3.1.3.2; dG'0 -5.0 +/- 2.1 kcal/mol (dGPredictor); KEGG R00118; MetaCyc RXN-5822; BiGG NADPPPS, NADPPPSm, U101, U105; Rhea 28050, 28051, 28052, 28053; also called NADP phosphatase; phosphatase
H2O + FMN => Phosphate + Riboflavin
  riboflavin-5-phosphate phosphohydrolase (acid optimum), rxn00391; EC 3.1.3.-, 3.1.3.102, 3.1.3.2; dG'0 -11.2 +/- 0.8 kcal/mol (eQuilibrator); KEGG R00548; MetaCyc RXN0-5187; BiGG ACP1(FMN), ACP1_FMN, ACP1_FMN_, ACP1e, PHO11; Rhea 35587, 35588, 35589, 35590; also called FMN hydrolase; acid phosphatase (FMN); acid phosphatase, (secreted); acidphosphatase-FMN
H2O + beta-D-Fructose 2-phosphate => Phosphate + D-Fructose
  D-Fructose 2-phosphate phosphatase, rxn00632; EC 3.1.3.-; dG'0 -8.3 +/- 0.6 kcal/mol (eQuilibrator); KEGG R00872
H2O + dCMP => Phosphate + Deoxycytidine
  2'-Deoxycytidine 5'-monophosphate phosphohydrolase, rxn01218; EC 3.1.3.-, 3.1.3.5; dG'0 -4.6 +/- 0.6 kcal/mol (eQuilibrator); KEGG R01664; MetaCyc RXN0-5292; BiGG NTD3, NTD3pp, U28; Rhea 29363, 29364, 29365, 29366; also called 5'-nucleotidase (dCMP); dcmp nucleotidase
H2O + Thiamine phosphate => Phosphate + Thiamin
  thiamin monophosphate phosphohydrolase, rxn01539; EC 3.1.3.-, 3.1.3.100, 3.1.3.2; KEGG R02135; MetaCyc RXNQT-4191; BiGG THMP, THMPe, U77; Rhea 47948, 47949, 47950, 47951; also called (DL)-glycerol-3-phosphatase 2; acid monophosphatase; acid nucleoside diphosphate phosphatase; acid phosphatase
H2O + N-Acetylmannosamine 6-phosphate => Phosphate + N-Acetyl-D-mannosamine
  R02706, rxn01952; EC 3.1.3.-; KEGG R02706
H2O + Sphinganine 1-phosphate => Phosphate + Sphinganine
  3-sn-phosphatidate phosphohydrolase, rxn04376; EC 3.1.3.-, 3.1.3.4; dG'0 -4.4 +/- 0.3 kcal/mol (eQuilibrator); KEGG R06520; MetaCyc DHS-PHOSPHATASE-RXN; BiGG LCB3_1, SBPP1, SBPP1er, YSR3_1; Rhea 27514, 27515, 27516, 27517; also called Sphingosine-1-phosphate phosphatase 1; sphingoid base-phosphate phosphatase (sphinganine 1-phosphatase)
H2O + Sphingosine 1-phosphate => Phosphate + Sphingoid
  3-sn-phosphatidate phosphohydrolase, rxn04377; EC 3.1.3.-, 3.1.3.4; dG'0 -4.4 +/- 0.3 kcal/mol (eQuilibrator); KEGG R06521; MetaCyc RXN3DJ-25; Rhea 27518, 27519, 27520, 27521
H2O + Ceramide phosphate <=> Phosphate + Ceramide
  3-sn-phosphatidate phosphohydrolase, rxn04378; EC 3.1.3.-, 3.1.3.4; KEGG R06522
H2O + 5-Amino-6--5-phosphoribitylaminouracil => Phosphate + 4--1-D-Ribitylamino-5-aminouracil
  R07280, rxn05039; EC 3.1.3.-, 3.1.3.104; dG'0 -3.6 +/- 0.3 kcal/mol (eQuilibrator); KEGG R07280; MetaCyc RIBOPHOSPHAT-RXN; BiGG U78; Rhea 25197, 25198, 25199, 25200; also called 5-amino-6-(5-phosphoribitylamino)uracil phosphatase; PMDPHT; Pyrimidine phosphatase; pyrimidinephosphatase
H2O => Phosphate
  RXN-12217.c, rxn06303; EC 3.1.3.-, 3.1.3.12, 3.1.3.24, 3.2.1.23, 3.6.1.11; dG'0 -216.2 +/- 1.5 kcal/mol (dGPredictor); MetaCyc EXOPOLYPHOSPHATASE-RXN, RXN-12217, RXN-12218; Rhea 21528, 21529, 21530, 21531; also called Polyphosphate phosphohydrolase; not balanced as written (MI:H:-1/O:3/P:1|CI:-2)
H2O + 2-Acyl-1-(1-alkenyl)-sn-glycero-3-phosphate <=> Phosphate + 1-Alkenyl-2-acylglycerol
  R07383, rxn07260; EC 3.1.3.-; KEGG R07383
H2O + L-Galactose 1-phosphate => Phosphate + L-Galactose
  R07674, rxn07489; EC 3.1.3.-, 3.1.3.93; dG'0 -5.2 +/- 0.4 kcal/mol (eQuilibrator); KEGG R07674; Rhea 26349, 26350, 26351, 26352; also called RXNQT-4142; beta-L-galactose-1-phosphate phosphohydrolase
H2O + (+)-Bornyl-diphosphate => PPi + d-Borneol
  Monoterpenyl-diphosphate pyrophosphohydrolase, rxn12170; EC 3.1.3.-, 3.1.7.3; KEGG R08529; MetaCyc RXN-13046; also called (+)-bornyl diphosphate hydrolase
H2O + D-fructose-1-phosphate => Phosphate + D-Fructose
  R08548, rxn12188; EC 3.1.3.-, 3.1.3.68; dG'0 -2.8 +/- 0.5 kcal/mol (openTECR); KEGG R08548; MetaCyc RXN0-5186; Rhea 35603, 35604, 35605, 35606
H2O + 5''-Phosphoribostamycin => Phosphate + Vistamycin
  5''-phosphoribostamycin phosphohydrolase, rxn15853; EC 3.1.3.-, 3.1.3.88; dG'0 -6.5 +/- 0.3 kcal/mol (eQuilibrator); KEGG R08899; MetaCyc RXN-13204; Rhea 33971, 33972, 33973, 33974; also called 5''-phosphoribostamycin phosphatase; vistamycin phosphate phosphatase
H2O + 2-phospho-L-ascorbate => Phosphate + L-Ascorbate + H+
  phosphoascorbate dephosphorylation, rxn17401; EC 3.1.3.-; MetaCyc 2-PHOSPHOASCORBATE-DEPHOSPHORYLATION-RXN
H2O + Iso-Cit <=> Phosphate + isocitrate-dehydrogenase
  dephosphorylation of isocitrate dehydrogenase enzyme, rxn19463; EC 3.1.3.-; MetaCyc DEPHOSICITDEHASE-RXN; not balanced as written (CPDFORMERROR)
H2O + Sphinganine 1-phosphate <=> Phosphate + DIHYDRO-SPHINGOSINE
  DHS-1-P phosphatase, rxn19467; EC 3.1.3.-; MetaCyc DHS-PHOSPHATASE-RXN; also called dihydrosphingosine phosphatase; not balanced as written (MI:H:-1/R:1)
H2O + (+)-Bornyl-diphosphate => PPi + (-)-Borneol
  (-)-bornyl diphosphate hydrolase, rxn20208; EC 3.1.3.-; MetaCyc RXN-13047
H2O + 1-PHOSPHATIDYL-1D-MYO-INOSITOL-35-BISPH <=> Phosphate + CPD-177
  RXN-10938.c, rxn21236; EC 3.1.3.-; MetaCyc RXN-10938
H2O + 1-PHOSPHATIDYL-1D-MYO-INOSITOL-35-BISPH <=> Phosphate + CPD-177
  RXN-10938.g, rxn21237; EC 3.1.3.-; MetaCyc RXN-10938; obsolete duplicate of rxn21236, rxn21238
H2O + 1-PHOSPHATIDYL-1D-MYO-INOSITOL-35-BISPH <=> Phosphate + CPD-177
  RXN-10938.r, rxn21238; EC 3.1.3.-; MetaCyc RXN-10938; obsolete duplicate of rxn21236, rxn21237
H2O + Inositol 1,3,4,5,6-pentakisphosphate <=> Phosphate + Inositol 1,4,5,6-tetrakisphosphate
  RXN-10945.c, rxn21246; EC 3.1.3.-; dG'0 1.0 +/- 0.4 kcal/mol (eQuilibrator); MetaCyc RXN-10945
H2O + Inositol 1,3,4,5,6-pentakisphosphate <=> Phosphate + Inositol 1,4,5,6-tetrakisphosphate
  RXN-10945.r, rxn21247; EC 3.1.3.-; dG'0 1.0 +/- 0.4 kcal/mol (eQuilibrator); MetaCyc RXN-10945; obsolete duplicate of rxn21246
H2O + Inositol 1,4,5,6-tetrakisphosphate <=> Phosphate + Ins(1,4,5)P3
  RXN-10946.c, rxn21248; EC 3.1.3.-; dG'0 -0.6 +/- 0.4 kcal/mol (eQuilibrator); MetaCyc RXN-10946
H2O + Inositol 1,4,5,6-tetrakisphosphate <=> Phosphate + Ins(1,4,5)P3
  RXN-10946.r, rxn21249; EC 3.1.3.-; dG'0 -0.6 +/- 0.4 kcal/mol (eQuilibrator); MetaCyc RXN-10946; obsolete duplicate of rxn21248
H2O + Inositol 1,3,4,5,6-pentakisphosphate <=> Phosphate + Inositol 3,4,5,6-tetrakisphosphate
  myo-inositol (1,3,4,5,6)-pentakisphosphate 1-phosphatase, rxn21256; EC 3.1.3.-; dG'0 1.0 +/- 0.4 kcal/mol (eQuilibrator); MetaCyc RXN-10955
H2O + 1-PHOSPHATIDYL-1D-MYO-INOSITOL-35-BISPH <=> Phosphate + 1-PHOSPHATIDYL-1D-MYO-INOSITOL-5-PHOSPHA
  RXN-10958.c, rxn21260; EC 3.1.3.-, 3.1.3.95; MetaCyc RXN-10958
H2O + CPD-1108 <=> Phosphate + L-1-phosphatidyl-inositols
  phosphatidylinositol-4-phosphate 4-phosphatase, rxn21262; EC 3.1.3.-; MetaCyc RXN-10961
H2O + CPD-1108 <=> Phosphate + L-1-phosphatidyl-inositols
  phosphatidylinositol-4-phosphate 4-phosphatase, rxn21263; EC 3.1.3.-; MetaCyc RXN-10961; obsolete duplicate of rxn21262, rxn21264
H2O + CPD-1108 <=> Phosphate + L-1-phosphatidyl-inositols
  phosphatidylinositol-4-phosphate 4-phosphatase, rxn21264; EC 3.1.3.-; MetaCyc RXN-10961; obsolete duplicate of rxn21262, rxn21263
H2O + 1-PHOSPHATIDYL-1D-MYO-INOSITOL-5-PHOSPHA <=> Phosphate + L-1-phosphatidyl-inositols
  RXN-10962.c, rxn21265; EC 3.1.3.-; MetaCyc RXN-10962
H2O + serinol phosphate => Phosphate + 2-amino-1,3-propanediol
  RXN-11306.c, rxn21622; EC 3.1.3.-; dG'0 -4.4 +/- 0.3 kcal/mol (eQuilibrator); MetaCyc RXN-11306
H2O + 5'-CIRP => Phosphate + 5-chloro-5-deoxy-D-ribose
  5-chloro-5-deoxyribose 1 phosphate phosphatase, rxn22073; EC 3.1.3.-; dG'0 -4.7 +/- 0.5 kcal/mol (eQuilibrator); MetaCyc RXN-11716
H2O + trans,trans-Farnesyl phosphate => Phosphate + 2-trans,6-trans-Farnesol
  farnesyl monophosphate phosphatase, rxn22131; EC 3.1.3.-; dG'0 -3.6 +/- 0.3 kcal/mol (eQuilibrator); MetaCyc RXN-11777; Rhea 48132, 48133, 48134, 48135
H2O + 2-[2-O-(alpha-D-mannopyranosyl)-alpha-D-glucopyranosyl]-3-phospho-D-glycerate => Phosphate + 2-[2-O-(alpha-D-mannopyranosyl)-alpha-D-glucopyranosyl]-D-glycerate
  2-(alpha-D-glucopyranosyl)-3-phospho-D-glycerate phosphatase, rxn22340; EC 3.1.3.-; dG'0 -3.5 +/- 1.5 kcal/mol (dGPredictor); MetaCyc RXN-12039
H2O + toyocamycin phosphate => Phosphate + ahygroscopin-B
  toyocamycin phosphate phosphatase, rxn22472; EC 3.1.3.-; dG'0 -3.3 +/- 1.5 kcal/mol (dGPredictor); MetaCyc RXN-12154
2 H2O => 2 Phosphate
  RXN-12218.c, rxn22536; EC 3.1.3.-; dG'0 -432.4 +/- 1.6 kcal/mol (dGPredictor); MetaCyc RXN-12218; not balanced as written (MI:H:-2/O:6/P:2|CI:-4)
H2O + 6-Phosphogluco-Amylopectins <=> Phosphate + CPD-13198
  RXN-12276.c, rxn22737; EC 3.1.3.-; MetaCyc RXN-12276; not balanced as written (CPDFORMERROR)
H2O + 6-Phosphoglc-3-Phosphoglc-Amylopectins <=> Phosphate + CPD-13198
  RXN-12277.c, rxn22738; EC 3.1.3.-; MetaCyc RXN-12277; not balanced as written (CPDFORMERROR)
H2O + 5''-phosphoribosylparomamine => Phosphate + Ribosylparomamine
  5''-phosphoribosylparomamine phosphatase, rxn23467; EC 3.1.3.-; dG'0 -5.7 +/- 0.3 kcal/mol (eQuilibrator); MetaCyc RXN-13208
H2O + NADPH => NADH + Phosphate
  RXN-7703.c, rxn24404; EC 3.1.3.-; dG'0 -5.0 +/- 2.1 kcal/mol (dGPredictor); MetaCyc RXN-7703; Rhea 60664, 60665, 60666, 60667
H2O + Diethylphosphoric acid => H+ + Ethanol + ethylphosphate
  RXN-8747.c, rxn25122; EC 3.1.3.-; MetaCyc RXN-8747
H2O + Protein-Phosphoserines <=> Phosphate + Protein-L-serines
  protein-serine-phosphatase, rxn25937; EC 3.1.3.-; MetaCyc RXN-9920; also called [protein]-L-serine phosphatase; [protein]-serine phosphatase
H2O + Protein-Phosphothreonines <=> Phosphate + Proteins-L-Threonines
  protein-threonine-phosphatase, rxn25938; EC 3.1.3.-; MetaCyc RXN-9921; also called [protein]-L-threonine phosphatase; [protein]-threonine phosphatase
H2O + Deoxy-Ribonucleoside-Monophosphates <=> Phosphate + Deoxy-Ribonucleosides
  RXN0-3741.c, rxn26068; EC 3.1.3.-, 3.1.3.89; MetaCyc RXN0-3741
H2O + 6-Phospho-D-gluconate => Phosphate + GLCN
  RXN0-5185.c, rxn26129; EC 3.1.3.-; dG'0 -3.5 +/- 1.5 kcal/mol (dGPredictor); MetaCyc RXN0-5185
H2O + D-fructose-1-phosphate => Phosphate + D-Fructose
  RXN0-5186.c, rxn26130; EC 3.1.3.-, 3.1.3.68; dG'0 -2.8 +/- 0.5 kcal/mol (openTECR); KEGG R08548; MetaCyc RXN0-5186; Rhea 35603, 35604, 35605, 35606; obsolete duplicate of rxn12188
H2O + alpha-L-galactose-1-phosphate => Phosphate + beta-L-galactose
  RXNQT-4142.c, rxn27010; EC 3.1.3.-; dG'0 -5.2 +/- 0.4 kcal/mol (eQuilibrator); MetaCyc RXNQT-4142
H2O + PHOSPHO-ARCB717 <=> Phosphate + ARCB-MONOMER
  RXN0-312.c, rxn28650; EC 3.1.3.-; not balanced as written (CPDFORMERROR)
H2O + alpha-L-galactose-1-phosphate => Phosphate + beta-L-galactose
  RXNQT-4142.d, rxn28901; EC 3.1.3.-; dG'0 -5.2 +/- 0.4 kcal/mol (eQuilibrator); MetaCyc RXNQT-4142; obsolete duplicate of rxn27010
H2O + Lysophosphatidates <=> Phosphate + Monoacylglycerols
  RXNQT-4375.c, rxn28963; EC 3.1.3.-; not balanced as written (CPDFORMERROR)
H2O + dCMP => Phosphate + Deoxycytidine
  5'-nucleotidase (dCMP), rxn29952; EC 3.1.3.-, 3.1.3.5; dG'0 -4.6 +/- 0.6 kcal/mol (eQuilibrator); KEGG R01664; MetaCyc RXN0-5292; BiGG NTD3, NTD3pp, U28; Rhea 29363, 29364, 29365, 29366; also called 2'-Deoxycytidine 5'-monophosphate phosphohydrolase; dcmp nucleotidase; obsolete duplicate of rxn01218
H2O + NADP => NAD + Phosphate
  NADP phosphatase, rxn30204; EC 3.1.3.-, 3.1.3.2; dG'0 -5.0 +/- 2.1 kcal/mol (dGPredictor); KEGG R00118; MetaCyc RXN-5822; BiGG NADPPPS, NADPPPSm, U101, U105; Rhea 28050, 28051, 28052, 28053; also called NADP+ 2'-phosphohydrolase; phosphatase; obsolete duplicate of rxn00088, rxn30737, rxn32045, rxn38392, rxn38393
H2O + FMN => Phosphate + Riboflavin
  acid phosphatase, extracellular (secreted), rxn30337; EC 3.1.3.-, 3.1.3.102, 3.1.3.2; dG'0 -11.2 +/- 0.8 kcal/mol (eQuilibrator); KEGG R00548; MetaCyc RXN0-5187; BiGG ACP1(FMN), ACP1_FMN, ACP1_FMN_, ACP1e, PHO11; Rhea 35587, 35588, 35589, 35590; also called FMN hydrolase; Riboflavin-5-phosphate phosphohydrolase (acid optimum); acid phosphatase (FMN); acid phosphatase, (secreted); obsolete duplicate of rxn00391, rxn32581, rxn38689
H2O + Sphinganine 1-phosphate => Phosphate + Sphinganine
  sphingoid base-phosphate phosphatase (sphinganine 1-phosphatase), endoplasmic reticulum, rxn30432; EC 3.1.3.-, 3.1.3.4; dG'0 -4.4 +/- 0.3 kcal/mol (eQuilibrator); KEGG R06520; MetaCyc DHS-PHOSPHATASE-RXN; BiGG LCB3_1, SBPP1, SBPP1er, YSR3_1; Rhea 27514, 27515, 27516, 27517; also called 3-sn-phosphatidate phosphohydrolase; Sphingosine-1-phosphate phosphatase 1; sphingoid base-phosphate phosphatase (sphinganine 1-phosphatase); obsolete duplicate of rxn04376
H2O + Thiamine phosphate => Phosphate + Thiamin
  thiamin phosphatase, extracellular, rxn30439; EC 3.1.3.-, 3.1.3.100, 3.1.3.2; KEGG R02135; MetaCyc RXNQT-4191; BiGG THMP, THMPe, U77; Rhea 47948, 47949, 47950, 47951; also called (DL)-glycerol-3-phosphatase 2; acid monophosphatase; acid nucleoside diphosphate phosphatase; acid phosphatase; obsolete duplicate of rxn01539, rxn33098
H2O + NADP => NAD + Phosphate
  NADPPHOSPHAT-RXN, rxn30737; EC 3.1.3.-, 3.1.3.2; dG'0 -5.0 +/- 2.1 kcal/mol (dGPredictor); KEGG R00118; MetaCyc RXN-5822; BiGG NADPPPS, NADPPPSm, U101, U105; Rhea 28050, 28051, 28052, 28053; also called NADP phosphatase; NADP+ 2'-phosphohydrolase; phosphatase; obsolete duplicate of rxn00088, rxn30204, rxn32045, rxn38392, rxn38393
H2O + 5-Amino-6--5-phosphoribitylaminouracil => Phosphate + 4--1-D-Ribitylamino-5-aminouracil
  RIBOPHOSPHAT-RXN, rxn30766; EC 3.1.3.-, 3.1.3.104; dG'0 -3.6 +/- 0.3 kcal/mol (eQuilibrator); KEGG R07280; MetaCyc RIBOPHOSPHAT-RXN; BiGG U78; Rhea 25197, 25198, 25199, 25200; also called 5-amino-6-(5-phosphoribitylamino)uracil phosphatase; PMDPHT; Pyrimidine phosphatase; pyrimidinephosphatase; obsolete duplicate of rxn05039, rxn31834
H2O + NADPH => NADH + Phosphate
  RXN-7703, rxn30922; EC 3.1.3.-; dG'0 -5.0 +/- 2.1 kcal/mol (dGPredictor); MetaCyc RXN-7703; Rhea 60664, 60665, 60666, 60667; obsolete duplicate of rxn24404, rxn33437
H2O + L-Galactose 1-phosphate => Phosphate + L-Galactose
  RXNQT-4142, rxn31053; EC 3.1.3.-, 3.1.3.93; dG'0 -5.2 +/- 0.4 kcal/mol (eQuilibrator); KEGG R07674; Rhea 26349, 26350, 26351, 26352; also called beta-L-galactose-1-phosphate phosphohydrolase; obsolete duplicate of rxn07489, rxn33628
H2O + 5-Amino-6--5-phosphoribitylaminouracil => Phosphate + 4--1-D-Ribitylamino-5-aminouracil
  5-amino-6-(5-phosphoribitylamino)uracil phosphatase, rxn31834; EC 3.1.3.-, 3.1.3.104; dG'0 -3.6 +/- 0.3 kcal/mol (eQuilibrator); KEGG R07280; MetaCyc RIBOPHOSPHAT-RXN; BiGG U78; Rhea 25197, 25198, 25199, 25200; also called PMDPHT; Pyrimidine phosphatase; pyrimidinephosphatase; obsolete duplicate of rxn05039, rxn30766
H2O + NADP => NAD + Phosphate
  NADP+ 2'-phosphohydrolase, rxn32045; EC 3.1.3.-, 3.1.3.2; dG'0 -5.0 +/- 2.1 kcal/mol (dGPredictor); KEGG R00118; MetaCyc RXN-5822; BiGG NADPPPS, NADPPPSm, U101, U105; Rhea 28050, 28051, 28052, 28053; also called NADP phosphatase; phosphatase; obsolete duplicate of rxn00088, rxn30204, rxn30737, rxn38392, rxn38393
H2O + FMN => Phosphate + Riboflavin
  Riboflavin-5-phosphate phosphohydrolase (acid optimum), rxn32581; EC 3.1.3.-, 3.1.3.102, 3.1.3.2; dG'0 -11.2 +/- 0.8 kcal/mol (eQuilibrator); KEGG R00548; MetaCyc RXN0-5187; BiGG ACP1(FMN), ACP1_FMN, ACP1_FMN_, ACP1e, PHO11; Rhea 35587, 35588, 35589, 35590; also called FMN hydrolase; acid phosphatase (FMN); acid phosphatase, (secreted); acidphosphatase-FMN; obsolete duplicate of rxn00391, rxn30337, rxn38689
H2O + Thiamine phosphate => Phosphate + Thiamin
  RXNQT-4191.d, rxn33098; EC 3.1.3.-, 3.1.3.100, 3.1.3.2; KEGG R02135; MetaCyc RXNQT-4191; BiGG THMP, THMPe, U77; Rhea 47948, 47949, 47950, 47951; also called (DL)-glycerol-3-phosphatase 2; acid monophosphatase; acid nucleoside diphosphate phosphatase; acid phosphatase; obsolete duplicate of rxn01539, rxn30439
H2O + NADPH => NADH + Phosphate
  RXN-7703, rxn33437; EC 3.1.3.-; dG'0 -5.0 +/- 2.1 kcal/mol (dGPredictor); MetaCyc RXN-7703; Rhea 60664, 60665, 60666, 60667; obsolete duplicate of rxn24404, rxn30922
H2O + 2-Acyl-1-(1-alkenyl)-sn-glycero-3-phosphate <=> Phosphate + 1-Alkenyl-2-acylglycerol
  -, rxn33592; EC 3.1.3.-; KEGG R07383; obsolete duplicate of rxn07260, rxn33598
H2O + 2-Acyl-1-(1-alkenyl)-sn-glycero-3-phosphate <=> Phosphate + 1-Alkenyl-2-acylglycerol
  -, rxn33598; EC 3.1.3.-; KEGG R07383; obsolete duplicate of rxn07260, rxn33592
H2O + L-Galactose 1-phosphate => Phosphate + L-Galactose
  RXNQT-4142, rxn33628; EC 3.1.3.-, 3.1.3.93; dG'0 -5.2 +/- 0.4 kcal/mol (eQuilibrator); KEGG R07674; Rhea 26349, 26350, 26351, 26352; also called beta-L-galactose-1-phosphate phosphohydrolase; obsolete duplicate of rxn07489, rxn31053
H2O + D-fructose-1-phosphate <=> Phosphate + beta-D-Fructose
  RXN0-5186.c.metaexp.BETA-D-FRUCTOSE, rxn37439; EC 3.1.3.-; dG'0 -2.8 +/- 0.5 kcal/mol (openTECR); MetaCyc RXN0-5186
H2O + NADP => NAD + Phosphate
  RXN-5822.e, rxn38392; EC 3.1.3.-, 3.1.3.2; dG'0 -5.0 +/- 2.1 kcal/mol (dGPredictor); KEGG R00118; MetaCyc RXN-5822; BiGG NADPPPS, NADPPPSm, U101, U105; Rhea 28050, 28051, 28052, 28053; also called NADP phosphatase; NADP+ 2'-phosphohydrolase; phosphatase; obsolete duplicate of rxn00088, rxn30204, rxn30737, rxn32045, rxn38393
H2O + NADP => NAD + Phosphate
  RXN-5822.n, rxn38393; EC 3.1.3.-, 3.1.3.2; dG'0 -5.0 +/- 2.1 kcal/mol (dGPredictor); KEGG R00118; MetaCyc RXN-5822; BiGG NADPPPS, NADPPPSm, U101, U105; Rhea 28050, 28051, 28052, 28053; also called NADP phosphatase; NADP+ 2'-phosphohydrolase; phosphatase; obsolete duplicate of rxn00088, rxn30204, rxn30737, rxn32045, rxn38392
H2O + FMN => Phosphate + Riboflavin
  FMN hydrolase, rxn38689; EC 3.1.3.-, 3.1.3.102, 3.1.3.2; dG'0 -11.2 +/- 0.8 kcal/mol (eQuilibrator); KEGG R00548; MetaCyc RXN0-5187; BiGG ACP1(FMN), ACP1_FMN, ACP1_FMN_, ACP1e, PHO11; Rhea 35587, 35588, 35589, 35590; also called Riboflavin-5-phosphate phosphohydrolase (acid optimum); acid phosphatase (FMN); acid phosphatase, (secreted); acidphosphatase-FMN; obsolete duplicate of rxn00391, rxn30337, rxn32581
H2O + L-GAP => Phosphate + L-Glycerose
  unnamed reaction, rxn40511; EC 3.1.3.-; dG'0 -3.6 +/- 0.3 kcal/mol (eQuilibrator); MetaCyc RXN0-7251
H2O + 1-Acyl-sn-glycerol 3-phosphate => Phosphate + 1-Oleylglycerol
  unnamed reaction, rxn42214; EC 3.1.3.ac; dG'0 -3.6 +/- 0.3 kcal/mol (eQuilibrator); MetaCyc RXN-19707; Rhea 39835, 39836, 39837, 39838
H2O + Glycerone-phosphate => Phosphate + Glycerone
  Glycerone phosphate phosphohydrolase, rxn00743; EC 3.1.3.1, 3.1.3.2; dG'0 -3.9 +/- 1.5 kcal/mol (dGPredictor); KEGG R01010; MetaCyc RXN0-7249; BiGG ALKP, ALKPr; Rhea 51728, 51729, 51730, 51731; also called Glycerone phosphate phosphohydrolase (alkaline optimum); alkaline phosphatase
H2O + 4-Nitrophenyl phosphate => Phosphate + PNP
  4-Nitrophenyl phosphate phosphohydrolase, rxn02166; EC 3.1.3.1, 3.1.3.2, 3.1.3.41; KEGG R03024; MetaCyc 4-NITROPHENYLPHOSPHATASE-RXN; Rhea 21664, 21665, 21666, 21667; also called 4-nitrophenylphosphatase; 4-nitrophenylphosphate phosphohydrolase; Ecto-p-nitrophenyl phosphatase; K-pNPPase
3 H2O + 7,8-Dihydroneopterin 3'-triphosphate => 3 Phosphate + 2 H+ + Dihydroneopterin
  2-Amino-4-hydroxy-6-(erythro-1,2,3-trihydroxypropyl) dihydropteridine triphosphate phosphohydrolase (alkaline optimum), rxn03167; EC 3.1.3.1; KEGG R04620; BiGG AKP1, PHO8; also called 2-Amino-4-hydroxy-6-(erythro-1,2,3-trihydroxypropyl); alkaline phosphatase (Dihydroneopterin); dihydropteridine triphosphate phosphohydrolase (alkaline optimum)
H2O + Phosphate monoester <=> Phosphate + Alcohol + H+
  phosphate-monoester phosphohydrolase, rxn05874; EC 3.1.3.1, 3.1.3.2; KEGG R00626; Rhea 15017, 15018, 15019, 15020; also called Orthophosphoric-monoester phosphohydrolase (alkaline optimum)
H2O + Orthophosphoric-Monoesters <=> Phosphate + H+ + Alcohols
  alkaline phosphomonoesterase, rxn19037; EC 3.1.3.1, 3.1.3.2; MetaCyc ACID-PHOSPHATASE-RXN, ALKAPHOSPHA-RXN; also called alkaline phenyl phosphatase; alkaline phosphatase; alkaline phosphohydrolase; glycerophosphatase
H2O + Orthophosphoric-Monoesters <=> Phosphate + H+ + Alcohols
  alkaline phosphomonoesterase, rxn19135; EC 3.1.3.1, 3.1.3.2; MetaCyc ACID-PHOSPHATASE-RXN, ALKAPHOSPHA-RXN; also called alkaline phenyl phosphatase; alkaline phosphatase; alkaline phosphohydrolase; glycerophosphatase; obsolete duplicate of rxn19037, rxn38012, rxn38013
H2O + ethylphosphate => Phosphate + Ethanol
  RXN-8748.c, rxn25123; EC 3.1.3.1; dG'0 -3.4 +/- 0.6 kcal/mol (eQuilibrator); MetaCyc RXN-8748
H2O + 4-Nitrophenyl phosphate => Phosphate + PNP
  4-nitrophenylphosphatase, rxn27618; EC 3.1.3.1, 3.1.3.2, 3.1.3.41; KEGG R03024; MetaCyc 4-NITROPHENYLPHOSPHATASE-RXN; Rhea 21664, 21665, 21666, 21667; also called 4-Nitrophenyl phosphate phosphohydrolase; 4-nitrophenylphosphate phosphohydrolase; Ecto-p-nitrophenyl phosphatase; K-pNPPase; obsolete duplicate of rxn02166
H2O + Orthophosphoric-Monoesters <=> Phosphate + H+ + Alcohols
  ACID-PHOSPHATASE-RXN.e, rxn38012; EC 3.1.3.1, 3.1.3.2; MetaCyc ACID-PHOSPHATASE-RXN, ALKAPHOSPHA-RXN; also called alkaline phenyl phosphatase; alkaline phosphatase; alkaline phosphohydrolase; alkaline phosphomonoesterase; obsolete duplicate of rxn19037, rxn19135, rxn38013
H2O + Orthophosphoric-Monoesters <=> Phosphate + H+ + Alcohols
  ACID-PHOSPHATASE-RXN.n, rxn38013; EC 3.1.3.1, 3.1.3.2; MetaCyc ACID-PHOSPHATASE-RXN, ALKAPHOSPHA-RXN; also called alkaline phenyl phosphatase; alkaline phosphatase; alkaline phosphohydrolase; alkaline phosphomonoesterase; obsolete duplicate of rxn19037, rxn19135, rxn38012
H2O + phosphoserine => Phosphate + L-Serine
  O-phospho-L-serine phosphohydrolase, rxn00420; EC 3.1.3.3; dG'0 -2.5 +/- 0.5 kcal/mol (openTECR); KEGG R00582; MetaCyc PSERPHOSPHA-RXN, RXN0-5114; BiGG PSP_L, PSP_Lpp, SER2; Rhea 21208, 21209, 21210, 21211; also called L-O-Phosphoserine phosphohydrolase; Phosphoserine phosphatase; phospho-L-serine phosphatase; phosphoserine phosphatase (L-serine)
H2O + D-O-Phosphoserine => Phosphate + D-Serine
  D-O-Phosphoserine phosphohydrolase, rxn02046; EC 3.1.3.3; dG'0 -2.5 +/- 0.5 kcal/mol (openTECR); KEGG R02853; BiGG PSP_D; Rhea 24873, 24874, 24875, 24876; also called phosphoserine phosphatase (D-serine); phosphoserinephosphatase-D-serine
H2O + Phosphoserines => Phosphate + Serines
  phosphoserine phosphatase, rxn20629; EC 3.1.3.3; dG'0 -2.5 +/- 0.5 kcal/mol (openTECR); MetaCyc PSERPHOSPHA-RXN; also called L-3-phosphoserine phosphatase homolog; O-phosphoserine phosphohydrolase
H2O + phosphoserine => Phosphate + L-Serine
  RXN0-5114.d, rxn26100; EC 3.1.3.3; dG'0 -2.5 +/- 0.5 kcal/mol (openTECR); KEGG R00582; MetaCyc PSERPHOSPHA-RXN, RXN0-5114; BiGG PSP_L, PSP_Lpp, SER2; Rhea 21208, 21209, 21210, 21211; also called L-O-Phosphoserine phosphohydrolase; O-phospho-L-serine phosphohydrolase; Phosphoserine phosphatase; phospho-L-serine phosphatase; obsolete duplicate of rxn00420, rxn29975, rxn30983
H2O + Phosphoserines => Phosphate + Serines
  L-3-phosphoserine phosphatase homolog, rxn28102; EC 3.1.3.3; dG'0 -2.5 +/- 0.5 kcal/mol (openTECR); MetaCyc PSERPHOSPHA-RXN; also called O-phosphoserine phosphohydrolase; Phosphoserine phosphatase; phosphoserine phosphatase; obsolete duplicate of rxn20629
H2O + phosphoserine => Phosphate + L-Serine
  phospho-L-serine phosphatase (periplasmic), rxn29975; EC 3.1.3.3; dG'0 -2.5 +/- 0.5 kcal/mol (openTECR); KEGG R00582; MetaCyc PSERPHOSPHA-RXN, RXN0-5114; BiGG PSP_L, PSP_Lpp, SER2; Rhea 21208, 21209, 21210, 21211; also called L-O-Phosphoserine phosphohydrolase; O-phospho-L-serine phosphohydrolase; Phosphoserine phosphatase; phospho-L-serine phosphatase; obsolete duplicate of rxn00420, rxn26100, rxn30983
H2O + phosphoserine => Phosphate + L-Serine
  RXN0-5114, rxn30983; EC 3.1.3.3; dG'0 -2.5 +/- 0.5 kcal/mol (openTECR); KEGG R00582; MetaCyc PSERPHOSPHA-RXN, RXN0-5114; BiGG PSP_L, PSP_Lpp, SER2; Rhea 21208, 21209, 21210, 21211; also called L-O-Phosphoserine phosphohydrolase; O-phospho-L-serine phosphohydrolase; Phosphoserine phosphatase; phospho-L-serine phosphatase; obsolete duplicate of rxn00420, rxn26100, rxn29975
H2O + phosphoserine <=> Phosphate + Chlorplastic Serine
  Phosphoserine Phosphatase, rxn33954; EC 3.1.3.3; not balanced as written (CPDFORMERROR)
H2O + 1,2-diacyl-sn-glycerol 3-phosphate <=> Phosphate + 1,2-Diacyl-sn-glycerol
  1,2-diacyl-sn-glycerol 3-phosphate phosphohydrolase, rxn06138; EC 3.1.3.4, 3.1.3.81; KEGG R02239; BiGG PAP, PAPA_EC; also called Phosphatidate phosphatase; phosphatidic acid phosphatase
H2O + 2-Acyl-1-alkyl-sn-glycero-3-phosphate <=> Phosphate + 1-Alkyl-2-acylglycerol
  1-Alkyl-2-acyl-sn-glycero-3-phosphate phosphohydrolase, rxn06610; EC 3.1.3.4; KEGG R04162
H2O + 1,2-didodecanoyl-sn-glycerol 3-phosphate <=> Phosphate + H+ + 1,2-Diacyl-sn-glycerol didodecanoyl
  Phosphatidate phosphatase (periplasmic, n-C12:0), rxn09062; EC 3.1.3.4; BiGG PAPA120, PAPA120pp; also called Phosphatidate phosphatase (n-C12:0)
H2O + 1,2-ditetradecanoyl-sn-glycerol 3-phosphate <=> Phosphate + H+ + 1,2-Diacyl-sn-glycerol ditetradecanoyl
  Phosphatidate phosphatase (periplasmic, n-C14:0), rxn09063; EC 3.1.3.4; BiGG PAPA140, PAPA140pp; also called Phosphatidate phosphatase (n-C14:0)
H2O + 1,2-ditetradec-7-enoyl-sn-glycerol 3-phosphate <=> Phosphate + H+ + 1,2-Diacyl-sn-glycerol ditetradec-7-enoyl
  Phosphatidate phosphatase (periplasmic, n-C14:1), rxn09064; EC 3.1.3.4; BiGG PAPA141, PAPA141pp; also called Phosphatidate phosphatase (n-C14:1)
H2O + 1,2-dihexadecanoyl-sn-glycerol 3-phosphate <=> Phosphate + H+ + 1,2-Diacyl-sn-glycerol dihexadecanoyl
  Phosphatidate phosphatase (periplasmic, n-C16:0), rxn09065; EC 3.1.3.4; BiGG PAPA160, PAPA160pp; also called Phosphatidate phosphatase (n-C16:0)
H2O + 1,2-dihexadec-9-enoyl-sn-glycerol 3-phosphate <=> Phosphate + H+ + 1,2-Diacyl-sn-glycerol dihexadec-9-enoyl
  Phosphatidate phosphatase (periplasmic, n-C16:1), rxn09066; EC 3.1.3.4; BiGG PAPA161, PAPA161pp; also called Phosphatidate phosphatase (n-C16:1)
H2O + 1,2-dioctadecanoyl-sn-glycerol 3-phosphate <=> Phosphate + H+ + 1,2-Diacyl-sn-glycerol dioctadecanoyl
  Phosphatidate phosphatase (periplasmic, n-C18:0), rxn09067; EC 3.1.3.4; BiGG PAPA180, PAPA180pp; also called Phosphatidate phosphatase (n-C18:0)
H2O + 1,2-dioctadec-11-enoyl-sn-glycerol 3-phosphate <=> Phosphate + H+ + 1,2-Diacyl-sn-glycerol dioctadec-11-enoyl
  Phosphatidate phosphatase (periplasmic, n-C18:1), rxn09068; EC 3.1.3.4; BiGG PAPA181, PAPA181pp; also called Phosphatidate phosphatase (n-C18:1)
H2O + 1,2-diisoheptadecanoyl-sn-glycerol 3-phosphate <=> Phosphate + H+ + 1,2-Diisoheptadecanoyl-sn-glycerol
  isoheptadecanoyl-phosphatidic acid phosphatase, rxn10238; EC 3.1.3.4
H2O + 1,2-dianteisoheptadecanoyl-sn-glycerol 3-phosphate <=> Phosphate + H+ + 1,2-Dianteisoheptadecanoyl-sn-glycerol
  anteisoheptadecanoyl-phosphatidic acid phosphatase, rxn10239; EC 3.1.3.4
H2O + 1,2-diisotetradecanoyl-sn-glycerol 3-phosphate <=> Phosphate + H+ + 1,2-Diisotetradecanoyl-sn-glycerol
  isotetradecanoyl-phosphatidic acid phosphatase, rxn10240; EC 3.1.3.4
H2O + 1,2-diisopentadecanoyl-sn-glycerol 3-phosphate <=> Phosphate + H+ + 1,2-Diisopentadecanoyl-sn-glycerol
  isopentadecanoyl-phosphatidic acid phosphatase, rxn10241; EC 3.1.3.4
H2O + 1,2-dianteisopentadecanoyl-sn-glycerol 3-phosphate <=> Phosphate + H+ + 1,2-Dianteisopentadecanoyl-sn-glycerol
  anteisopentadecanoyl-phosphatidic acid phosphatase, rxn10242; EC 3.1.3.4
H2O + 1,2-diisohexadecanoyl-sn-glycerol 3-phosphate <=> Phosphate + H+ + 1,2-Diisohexadecanoyl-sn-glycerol
  isohexadecanoyl-phosphatidic acid phosphatase, rxn10243; EC 3.1.3.4
H2O + L-PHOSPHATIDATE <=> Phosphate + 1,2-Diacyl-sn-glycerol
  phosphatidate phosphatase, rxn20571; EC 3.1.3.4; MetaCyc PHOSPHATIDATE-PHOSPHATASE-RXN; also called 3-sn-phosphatidate phosphohydrolase; PAP, Lipin; acid phosphatidyl phosphatase; diacylglycerol-3-phosphate phosphohydrolase
H2O + dipalmitoyl phosphatidate => Phosphate + 1,2-dipalmitoylglycerol
  phosphatidate phosphatase, rxn20572; EC 3.1.3.4; dG'0 -3.7 +/- 0.3 kcal/mol (eQuilibrator); MetaCyc PHOSPHATIDATE-PHOSPHATASE-RXN; Rhea 43236, 43237, 43238, 43239; also called PAP, Lipin; acid phosphatidyl phosphatase; diacylglycerol-3-phosphate phosphohydrolase; phosphatic acid phosphatase
H2O + L-PHOSPHATIDATE <=> Phosphate + 1,2-Diacyl-sn-glycerol
  phosphatidate phosphatase, rxn20573; EC 3.1.3.4; MetaCyc PHOSPHATIDATE-PHOSPHATASE-RXN; also called 3-sn-phosphatidate phosphohydrolase; PAP, Lipin; acid phosphatidyl phosphatase; diacylglycerol-3-phosphate phosphohydrolase; obsolete duplicate of rxn20571, rxn20574, rxn28075, rxn38260
H2O + L-PHOSPHATIDATE <=> Phosphate + 1,2-Diacyl-sn-glycerol
  phosphatidate phosphatase, rxn20574; EC 3.1.3.4; MetaCyc PHOSPHATIDATE-PHOSPHATASE-RXN; also called 3-sn-phosphatidate phosphohydrolase; PAP, Lipin; acid phosphatidyl phosphatase; diacylglycerol-3-phosphate phosphohydrolase; obsolete duplicate of rxn20571, rxn20573, rxn28075, rxn38260
H2O + L-PHOSPHATIDATE <=> Phosphate + 1,2-Diacyl-sn-glycerol
  phosphatidate phosphatase, rxn28075; EC 3.1.3.4; MetaCyc PHOSPHATIDATE-PHOSPHATASE-RXN; also called 3-sn-phosphatidate phosphohydrolase; PAP, Lipin; acid phosphatidyl phosphatase; diacylglycerol-3-phosphate phosphohydrolase; obsolete duplicate of rxn20571, rxn20573, rxn20574, rxn38260
H2O + dipalmitoyl phosphatidate => Phosphate + 1,2-dipalmitoylglycerol
  RXNQT-4395.d, rxn28076; EC 3.1.3.4; dG'0 -3.7 +/- 0.3 kcal/mol (eQuilibrator); MetaCyc PHOSPHATIDATE-PHOSPHATASE-RXN; Rhea 43236, 43237, 43238, 43239; also called PAP, Lipin; acid phosphatidyl phosphatase; diacylglycerol-3-phosphate phosphohydrolase; phosphatic acid phosphatase; obsolete duplicate of rxn20572, rxn37008, rxn37009
H2O + 1,2-ditetradecanoyl-sn-glycerol 3-phosphate <=> Phosphate + H+ + 1,2-Diacyl-sn-glycerol ditetradecanoyl
  Phosphatidate phosphatase (n-C14:0), rxn30046; EC 3.1.3.4; BiGG PAPA140, PAPA140pp; obsolete duplicate of rxn09063
H2O + 1,2-dihexadecanoyl-sn-glycerol 3-phosphate <=> Phosphate + H+ + 1,2-Diacyl-sn-glycerol dihexadecanoyl
  Phosphatidate phosphatase (n-C16:0), rxn30047; EC 3.1.3.4; BiGG PAPA160, PAPA160pp; obsolete duplicate of rxn09065, rxn34998
H2O + 1,2-dihexadec-9-enoyl-sn-glycerol 3-phosphate <=> Phosphate + H+ + 1,2-Diacyl-sn-glycerol dihexadec-9-enoyl
  Phosphatidate phosphatase (n-C16:1), rxn30048; EC 3.1.3.4; BiGG PAPA161, PAPA161pp; obsolete duplicate of rxn09066